hsa-miR-4639-3p
Homo sapiens, miRTarBase

Content: experimentally tested microRNA to target interactions; genes are those of the organism named

Weak evidence from HITS-CLIP, PMID 19536157 (23):
- B3GALNT1 (beta-1,3-N-acetylgalactosaminyltransferase 1 (Globoside blood group))
- C17orf75 (chromosome 17 open reading frame 75)
- CCDC71L (coiled-coil domain containing 71 like)
- CHRNE (cholinergic receptor nicotinic epsilon subunit)
- DGCR6L (DiGeorge syndrome critical region gene 6 like)
- KBTBD13 (kelch repeat and BTB domain containing 13)
- MAPK1 (mitogen-activated protein kinase 1)
- MT1A (metallothionein 1A)
- MYO9B (myosin IXB)
- NOTCH2 (notch receptor 2)
- PPP6R1 (protein phosphatase 6 regulatory subunit 1)
- RAB21 (RAB21, member RAS oncogene family)
- RBM41 (RNA binding motif protein 41)
- RGS6 (regulator of G protein signaling 6)
- SACK1F (scaffolding CK1 anchoring protein F)
- SLFN5 (schlafen family member 5)
- SNX20 (sorting nexin 20)
- SPOPL (speckle type BTB/POZ protein like)
- TK1 (thymidine kinase 1)
- TRDN (triadin)
- VNN3P (vanin 3, pseudogene)
- ZNF160 (zinc finger protein 160)
- ZNF260 (zinc finger protein 260)

Weak evidence from HITS-CLIP, PMID 21572407 (3):
- ANKRD36 (ankyrin repeat domain 36)
- COL13A1 (collagen type XIII alpha 1 chain)
- ST3GAL1 (ST3 beta-galactoside alpha-2,3-sialyltransferase 1)

Weak evidence from HITS-CLIP, PMID 23313552 (3):
ATP5MC1, SPRING1, ENTREP3

Weak evidence from HITS-CLIP, PMID 23824327 (84):
KLHL28, CHD9, YIPF4, GBP6, UBE2G2, GABRG2, H2BC5, SS18, GK5, FHL2, PMEPA1, SLC35E1, SPAG7, STAT5A, PELI1, ARNT, MYPN, FOXI2, SH3TC2, GJD3, ZC3H13, ALDOA, CCDC18, KLHL4, FOXJ3,
PABPC1L2A, PPL, POU2F2, IKZF3, RPAP2, AGO3, ADAMTS4, SKAP2, LMLN, LONRF1, SPIB, LRRC2, KBTBD6, ELP2, PAGR1, FBXL16, ATOH8, PABPC1L2B, INKA2, KAT7, GMCL1, IGF1R, STK17A, ZNF557, DGKH,
BRMS1L, ERVMER34-1, ZNF273, OXA1L, NUS1, GRK3, HYPK, GATAD1, SLC25A33, NUDT3, GPRASP3, TMEM250, LRCH3, VAPA, PIWIL1, ELK1, SPATS2, RTF1, ZFP1, UBE2H, ATP9A, STC2, PRR23A, C1orf216, PSD4,
SLC35B4, MKKS, PLAAT3, NPAP1, TRIP11, TIMM8A, ISCA2, TRUB2, SLC22A3

Weak evidence from HITS-CLIP, PMID 24906430 (2):
MCTS1, YAE1

Weak evidence from HITS-CLIP, PMID 27418678 (28):
- BTBD19 (BTB domain containing 19)
- CNDP1 (carnosine dipeptidase 1)
- DENND4C (DENN domain containing 4C)
- FAM241A (family with sequence similarity 241 member A)
- H6PD (hexose-6-phosphate dehydrogenase/glucose 1-dehydrogenase)
- HOOK3 (hook microtubule tethering protein 3)
- ISY1 (ISY1 spliceosome associated protein)
- LONP2 (lon peptidase 2, peroxisomal)
- LSM10 (LSM10, U7 small nuclear RNA associated)
- LYRM4 (LYR motif containing 4)
- MCM4 (minichromosome maintenance complex component 4)
- METTL2B (methyltransferase 2B, tRNA N3-cytidine)
- MON1B (MON1 vesicular trafficking associated B)
- PIAS2 (protein inhibitor of activated STAT 2)
- PIGX (phosphatidylinositol glycan anchor biosynthesis class X)
- PRRT3 (proline rich transmembrane protein 3)
- PTPN14 (protein tyrosine phosphatase non-receptor type 14)
- PVR (PVR cell adhesion molecule)
- RAD50 (RAD50 double strand break repair protein)
- SACK1D (scaffolding CK1 anchoring protein D)
- SLC38A7 (solute carrier family 38 member 7)
- SMAGP (small cell adhesion glycoprotein)
- TEX22 (testis expressed 22)
- TTLL12 (tubulin tyrosine ligase like 12)
- VSTM4 (V-set and transmembrane domain containing 4)
- ZFP14 (ZFP14 zinc finger protein)
- ZNF554 (zinc finger protein 554)
- ZNF708 (zinc finger protein 708)

Weak evidence from HITS-CLIP, PMID 28735896 (3):
- TRAF3 (TNF receptor associated factor 3)
- TMCC2 (transmembrane and coiled-coil domain family 2)
- USH1G (USH1 protein network component sans)

Weak evidence from PAR-CLIP, PMID 20371350 (1):
- ITGA9 (integrin subunit alpha 9)

Weak evidence from PAR-CLIP, PMID 21572407 (5):
- ATG10 (autophagy related 10)
- EID1 (EP300 interacting inhibitor of differentiation 1)
- MC2R (melanocortin 2 receptor)
- MTA3 (metastasis associated 1 family member 3)
- SH3PXD2A (SH3 and PX domains 2A)

Weak evidence from PAR-CLIP, PMID 22012620 (7):
EFNA5, PARVB, ACVR1C, SLCO1B3, SRARP, PHF12, CFAP97D1

Weak evidence from PAR-CLIP, PMID 22100165 (2):
GPR107, SELENOF

Weak evidence from PAR-CLIP, PMID 22291592 (1):
- NSUN3 (NOP2/Sun RNA methyltransferase 3)

Weak evidence from PAR-CLIP, PMID 23446348 (2):
- GIGYF1 (GRB10 interacting GYF protein 1)
- SMUG1 (single-strand-selective monofunctional uracil-DNA glycosylase 1)

Weak evidence from PAR-CLIP, PMID 23592263 (4):
TERF2IP GAN NUFIP2 TSC22D3

Weak evidence from PAR-CLIP, PMID 26701625 (1):
GRK2

Weak evidence from PAR-CLIP, PMID 27292025 (18):
ALOX5AP BORCS7 COQ7 DBT DSTYK EEF2K EMC3 GRSF1 HEATR5A LYN MCM8 NKD1 NOL10 ORAI2 PRPF38A REL ZDHHC15 ZNF347
